# ZBTB25 (zinc finger and BTB domain containing 25)

Organism: Homo sapiens
Source: PhosphoSitePlus regulatory sites

Modified sites with a known effect (1):
- K204 sumoylation: QKPPVSIkQERCDPE | function: molecular association, regulation | process: transcription, induced | other binding: RNA (induced) | note: IAV RNA binding and promotion of viral transcription and/or replication | PMID 28768860

Protein type: C2H2-type zinc finger protein; UBIQUITIN LIGASE; Ubiquitin ligase
UniProt: P24278
